Signaling by cytosolic PDGFRA and PDGFRB fusion proteins

Organism: Homo sapiens
Source: Reactome R-HSA-9673766

In addition to activating missense mutations and in-frame deletions, PDGFRA and PDGFRB are also subject to gene fusion events arising from chromosomal rearrangements. PDGFR fusions often consist of the cytosolic domain of the receptor tyrosine kinase fused to the N-terminal oligomerization domain of an intracellular protein, leading to ligand-independent dimerization and constitutive activation (reviewed in Wang et al, 2016; Appiah-Kubi et al, 2017). To date there are about 35 identified PDGFR fusion partners, most of which form fusions with PDGFRB (reviewed in Appiah-Kubi et al, 2017). The most common cytosolic fusion partners of PDGFRA is FIP1L1, an RNA processing factor (Cools et al, 2003; Stover et al, 2006; Simon et al, 2008; Andrae et al, 2008; Ozawa et al, 2010; Appiah-Kubi et al, 2017). Fusion partners with PDGFRB are numerous but occurrence of these proteins is rare (Hidalgo-Curtis et al, 2010; reviewed in Wang et al, 2016; Appiah-Kubi et al, 2017).
References, PMID: 27170215, 18483217, 28010895, 20889717, 20085582, 16690743, 18234315, 12660384

Parent pathway: Signaling by PDGFR in disease

Steps in order:

(1) Ligand-independent dimerization of cytosolic PDGFRA and PDGFRB fusion proteins
Equation: 2 cytosolic PDGFR fusions → cytosolic PDGFR fusion dimers
Takes place in: cytosol
Fusions of an N-terminal partner and the cytosolic domain of PDGFRA or PDGFRB occur at low frequency in some cancers, particularly haematological disease (Cools et al, 2003; Ozawa et al, 2010; Hidalgo-Curtis et al, 2010; reviewed in Wang et al, 2016; Appiah-Kubi et al, 2017). Fusion proteins are constitutively active in the absence of ligand. Constitutive activation is promoted in many cases by the presence of an oligomerization domain in the N-terminal fusion partner, which promotes dimerization and subsequent trans-autophosphorylation. This is not always the case, however. In the instance of FIP1L1-PDGFRA, for example, constitutive activation is independent of the FIP1L1 portion of the protein, and dimerization depends on the relief of PDGFRA autoinhibition through disruption of the juxtamembrane region (Stover et al, 2006; reviewed in Reilly, 2003; Appiah-Kubi et al, 2017).
Where:
  cytosolic PDGFR fusions = any of WDR48(1-323)-PDGFRB(559-1106) fusion, FIP1L1(1-392)insDCY-PDGFRA(585-1089) fusion, FIP1L1(1-272)-PDGFRA(567-1089) fusion, FIP1L1(1-339)-PDGFRA(580-1089) fusion, FIP1L1(1-391)insAQCP-PDGFRA(577-1089) fusion, STRN(1-265)-PDGFRA(580-1089) fusion
  WDR48(1-323)-PDGFRB(559-1106) fusion: with Insertion of residues 559 to 1106 at 324 from UniProt:P09619 PDGFRB
  FIP1L1(1-392)insDCY-PDGFRA(585-1089) fusion: with Replacement of residues 392 to 392 by GDCY, Insertion of residues 585 to 1089 at 393 from UniProt:P16234 PDGFRA
  FIP1L1(1-272)-PDGFRA(567-1089) fusion: with Insertion of residues 567 to 1089 at 273 from UniProt:P16234 PDGFRA
  FIP1L1(1-339)-PDGFRA(580-1089) fusion: with Insertion of residues 580 to 1089 at 340 from UniProt:P16234 PDGFRA
  FIP1L1(1-391)insAQCP-PDGFRA(577-1089) fusion: with Replacement of residues 391 to 391 by PAQCP, Insertion of residues 577 to 1089 at 392 from UniProt:P16234 PDGFRA
  STRN(1-265)-PDGFRA(580-1089) fusion: with Insertion of residues 580 to 1089 at 266 from UniProt:P16234 PDGFRA
  cytosolic PDGFR fusion dimers = any of WDR48(1-323)-PDGFRB(559-1106) fusion dimer, FIP1L1(1-395):PDGFRA (585-1069) fusion dimer, FIP1L1(1-272):PDGFRA (567-1069) fusion dimer, FIP1L1(1-339):PDGFRA (580-1069) fusion dimer, FIP1L1(1-395):PDGFRA (577-1069) fusion dimer, STRN(1-265)-PDGFRA(580-1089) fusion dimer
  WDR48(1-323)-PDGFRB(559-1106) fusion dimer = complex of 2 WDR48(1-323)-PDGFRB(559-1106) fusion
  FIP1L1(1-395):PDGFRA (585-1069) fusion dimer = complex of 2 FIP1L1(1-392)insDCY-PDGFRA(585-1089) fusion
  FIP1L1(1-272):PDGFRA (567-1069) fusion dimer = complex of 2 FIP1L1(1-272)-PDGFRA(567-1089) fusion
  FIP1L1(1-339):PDGFRA (580-1069) fusion dimer = complex of 2 FIP1L1(1-339)-PDGFRA(580-1089) fusion
  FIP1L1(1-395):PDGFRA (577-1069) fusion dimer = complex of 2 FIP1L1(1-391)insAQCP-PDGFRA(577-1089) fusion
  STRN(1-265)-PDGFRA(580-1089) fusion dimer = complex of 2 STRN(1-265)-PDGFRA(580-1089) fusion
References, PMID: 27170215, 20889717, 28010895, 20085582, 16690743, 12660384, 14556779
Leads to: step 2

(2) Autophosphorylation of cytosolic PDGFRA and PDGFRB fusion proteins
Equation: cytosolic PDGFR fusion dimers + 12 ATP → 12 ADP + cytosolic p-Y PDGFR fusion dimers
Takes place in: cytosol
Catalyst: cytosolic PDGFR fusion dimers, protein tyrosine kinase activity (EC 2.7.10.2)
Where examined, cytosolic fusion proteins of PDGFRA and B have been shown to undergo constitutive trans-autophosphorylation in the absence of ligand (Cools et al, 2003; Stover et al, 2006; Salemi et al, 2009; reviewed in Reilly et al, 2003; Wang et al, 2016; Appiah-Kubi et al, 2017). Although downstream signaling has not been investigated in detail, the FIP1L1-PDGFRA fusion has been shown to signal through STAT5 and its expression in Ba/F3 murine cell line promotes oncogenic transformation (Cools et al, 2003).
Where:
  cytosolic p-Y PDGFR fusion dimers = any of p-12Y WDR48(1-323)-PDGFRB(559-1106) fusion dimer, p-11Y FIP1L1(1-395):PDGFRA (585-1069) fusion dimer, p-11Y FIP1L1(1-272):PDGFRA (567-1069) fusion dimer, p-11Y FIP1L1(1-339):PDGFRA (580-1069) fusion dimer, p-11Y FIP1L1(1-395):PDGFRA (577-1069) fusion dimer, p-11Y STRN(1-265)-PDGFRA(580-1089) fusion dimer
  p-12Y WDR48(1-323)-PDGFRB(559-1106) fusion dimer = complex of 2 p-12Y-WDR48(1-323)-PDGFRB(559-1106) fusion
  p-12Y-WDR48(1-323)-PDGFRB(559-1106) fusion: with Insertion of residues 559 to 1106 at 324 from UniProt:P09619 PDGFRB, O4'-phospho-L-tyrosine at 1009, O4'-phospho-L-tyrosine at 1021, O4'-phospho-L-tyrosine at 579, O4'-phospho-L-tyrosine at 581, O4'-phospho-L-tyrosine at 716, O4'-phospho-L-tyrosine at 740, O4'-phospho-L-tyrosine at 751, O4'-phospho-L-tyrosine at 763, O4'-phospho-L-tyrosine at 771, O4'-phospho-L-tyrosine at 775, O4'-phospho-L-tyrosine at 778, O4'-phospho-L-tyrosine at 857
  p-11Y FIP1L1(1-395):PDGFRA (585-1069) fusion dimer = complex of 2 p-11Y-FIP1L1(1-392)insDCY-PDGFRA(585-1089) fusion
  p-11Y-FIP1L1(1-392)insDCY-PDGFRA(585-1089) fusion: with Replacement of residues 392 to 392 by GDCY, Insertion of residues 585 to 1089 at 393 from UniProt:P16234 PDGFRA, O4'-phospho-L-tyrosine at 1018, O4'-phospho-L-tyrosine at 572, O4'-phospho-L-tyrosine at 574, O4'-phospho-L-tyrosine at 720, O4'-phospho-L-tyrosine at 731, O4'-phospho-L-tyrosine at 742, O4'-phospho-L-tyrosine at 754, O4'-phospho-L-tyrosine at 762, O4'-phospho-L-tyrosine at 768, O4'-phospho-L-tyrosine at 988, O4'-phospho-L-tyrosine at 849
  p-11Y FIP1L1(1-272):PDGFRA (567-1069) fusion dimer = complex of 2 p-11Y-FIP1L1(1-272)-PDGFRA(567-1069) fusion
  p-11Y-FIP1L1(1-272)-PDGFRA(567-1069) fusion: with Insertion of residues 567 to 1089 at 273 from UniProt:P16234 PDGFRA, O4'-phospho-L-tyrosine at 1018, O4'-phospho-L-tyrosine at 572, O4'-phospho-L-tyrosine at 574, O4'-phospho-L-tyrosine at 720, O4'-phospho-L-tyrosine at 731, O4'-phospho-L-tyrosine at 742, O4'-phospho-L-tyrosine at 754, O4'-phospho-L-tyrosine at 762, O4'-phospho-L-tyrosine at 768, O4'-phospho-L-tyrosine at 988, O4'-phospho-L-tyrosine at 849
  p-11Y FIP1L1(1-339):PDGFRA (580-1069) fusion dimer = complex of 2 p-11Y-FIP1L1(1-339)-PDGFRA(580-1089) fusion
  p-11Y-FIP1L1(1-339)-PDGFRA(580-1089) fusion: with Insertion of residues 580 to 1089 at 340 from UniProt:P16234 PDGFRA, O4'-phospho-L-tyrosine at 1018, O4'-phospho-L-tyrosine at 572, O4'-phospho-L-tyrosine at 574, O4'-phospho-L-tyrosine at 720, O4'-phospho-L-tyrosine at 731, O4'-phospho-L-tyrosine at 742, O4'-phospho-L-tyrosine at 754, O4'-phospho-L-tyrosine at 762, O4'-phospho-L-tyrosine at 768, O4'-phospho-L-tyrosine at 988, O4'-phospho-L-tyrosine at 849
  p-11Y FIP1L1(1-395):PDGFRA (577-1069) fusion dimer = complex of 2 p-11Y-FIP1L1(1-391)insAQCP-PDGFRA(577-1089) fusion
  p-11Y-FIP1L1(1-391)insAQCP-PDGFRA(577-1089) fusion: with Replacement of residues 391 to 391 by PAQCP, Insertion of residues 577 to 1089 at 392 from UniProt:P16234 PDGFRA, O4'-phospho-L-tyrosine at 1018, O4'-phospho-L-tyrosine at 572, O4'-phospho-L-tyrosine at 574, O4'-phospho-L-tyrosine at 720, O4'-phospho-L-tyrosine at 731, O4'-phospho-L-tyrosine at 742, O4'-phospho-L-tyrosine at 754, O4'-phospho-L-tyrosine at 762, O4'-phospho-L-tyrosine at 768, O4'-phospho-L-tyrosine at 988, O4'-phospho-L-tyrosine at 849
  p-11Y STRN(1-265)-PDGFRA(580-1089) fusion dimer = complex of 2 p-11Y-STRN(1-265)-PDGFRA(580-1089) fusion
  p-11Y-STRN(1-265)-PDGFRA(580-1089) fusion: with Insertion of residues 580 to 1089 at 266 from UniProt:P16234 PDGFRA, O4'-phospho-L-tyrosine at 1018, O4'-phospho-L-tyrosine at 572, O4'-phospho-L-tyrosine at 574, O4'-phospho-L-tyrosine at 720, O4'-phospho-L-tyrosine at 731, O4'-phospho-L-tyrosine at 742, O4'-phospho-L-tyrosine at 754, O4'-phospho-L-tyrosine at 762, O4'-phospho-L-tyrosine at 768, O4'-phospho-L-tyrosine at 988, O4'-phospho-L-tyrosine at 849
References, PMID: 27170215, 19210352, 28010895, 16690743, 12660384, 14556779

Members (3): FIP1L1, STRN, WDR48